# Globoside Globo-H

SwissLipids class SLM:000758302.
Synonyms: alpha-L-Fuc-(1->2)-beta-D-Gal-(1->3)-beta-D-GalNAc-(1->3)-alpha-D-Gal-(1->4)-beta-D-Gal-(1->4)-beta-D-Glc-(1<->1)-Cer
Parent class: Globoside
Formula: C42H70N2O32R2
SMILES: O([C@@H]1[C@H](O[C@@H](OC[C@@H]([C@@H](*)O)NC(*)=O)[C@@H]([C@H]1O)O)CO)[C@H]2[C@@H]([C@H]([C@H]([C@H](O2)CO)O[C@@H]3[C@@H]([C@H]([C@H]([C@H](O3)CO)O)O[C@H]4[C@@H]([C@H]([C@H]([C@H](O4)CO)O)O[C@H]5[C@@H]([C@H]([C@H]([C@H](O5)CO)O)O)O[C@@H]6O[C@H]([C@H]([C@H]([C@@H]6O)O)O)C)NC(=O)C)O)O)O
ChEBI: CHEBI:140714
Subclasses: Globoside Globo-H (d18:1(4E)); Globoside Globo-H (d18:0); Globoside Globo-H (t18:0)